TYK2
Type: protein
Organism: Homo sapiens
Identifier: P29597
Protein name: Non-receptor tyrosine-protein kinase TYK2

Targets:
1. TYK2 up-regulates DUSP3 by phosphorylation at Tyr138. PMID 17785772
2. TYK2 up-regulates the activity of IFNAR1 by phosphorylation at Tyr481, Tyr466. PMID 7526154, PMID 8605876
3. TYK2 up-regulates the activity of ISGF3 complex (complex) by phosphorylation. PMID 15120645
4. TYK2 up-regulates the activity of STAT1 by phosphorylation at Tyr701. PMID 7657660
5. TYK2 up-regulates the activity of STAT2 by phosphorylation. PMID 27782195
6. TYK2 up-regulates STAT3 by phosphorylation. PMID 30029643, PMID 10542297
7. TYK2 up-regulates the activity of STAT4 by phosphorylation at Tyr693. PMID 16324152
8. TYK2 up-regulates the activity of TYK2 by phosphorylation at Tyr1054, Tyr1055. PMID 8702790
9. TYK2 down-regulates the activity of KLF10 by phosphorylation. PMID 21471442